chek1 (ZFIN:ZDB-GENE-040426-896)
GO-CAM causal activity model. Organism: Danio rerio.

Annotated activities:
- chek1 acts causally upstream of or within intrinsic apoptotic signaling pathway in response to DNA damage [PMID 18510930]
- chek1 acts causally upstream of or within mitotic G2 DNA damage checkpoint signaling [PMID 18510930]
- chek1 acts causally upstream of or within protein phosphorylation [PMID 18510930]